A biochemical reaction

Equation:
15-cis-Phytoene + 2 Acceptor <=> all-trans-zeta-Carotene + 2 Reduced acceptor

Compounds:
  Acceptor (C00028)
  Reduced acceptor (C00030)
  15-cis-Phytoene (C05421, C40H64)
  all-trans-zeta-Carotene (C05430, C40H60)

Substrate-product pairs:
  15-cis-Phytoene / all-trans-zeta-Carotene (RC02606)

Name of this reaction: 15-cis-phytoene:acceptor oxidoreductase (zeta-carotene-forming)
KEGG reaction R09693

Enzymes:
  phytoene desaturase (zeta-carotene-forming) (EC 1.3.99.29)

Comment:
  2-step phytoene desaturase (see R09692+R04787)

Cross-references:
  RHEA: 30618
